L-proline biosynthesis in Helicobacter hepaticus (strain ATCC 51449 / 3B1)

Class: Amino-acid biosynthesis

Sub-pathway: L-glutamate 5-semialdehyde from L-glutamate
Step 1 of 2: Glutamate 5-kinase, gene proB (HH_0419), UniProt Q7VJ31, EC 2.7.2.11
  L-glutamate + ATP = L-glutamyl 5-phosphate + ADP [RHEA:14877]
  Location: Cytoplasm
  Function: Catalyzes the transfer of a phosphate group to glutamate to form L-glutamate 5-phosphate.
  Evidence for the pathway: by sequence model
Step 2 of 2: Gamma-glutamyl phosphate reductase, gene proA (HH_0806), UniProt Q7VI05, EC 1.2.1.41
  L-glutamate 5-semialdehyde + phosphate + NADP(+) = L-glutamyl 5-phosphate + NADPH + H(+) [RHEA:19541]
  Location: Cytoplasm
  Evidence for the pathway: by sequence model
